Organism: Pseudomonas aeruginosa PAO1
Source: PAMDB

## Proteins
3-ketoacyl-CoA thiolase (fadA, PA3013); Fatty acid oxidation complex subunit alpha (fadB, PA3014)

## Metabolites
Coenzyme A; NADH; Water; (S)-Hydroxyoctanoyl-CoA; 3-Oxooctanoyl-CoA; (2E)-Octenoyl-CoA; Decanoyl-CoA; Adenosine monophosphate; Caprylic acid; Hydrogen Ion; Adenosine triphosphate; NAD; Octanoyl-CoA; Acetyl-CoA

Pathway: fatty acid oxidation (octanoate)